An enzyme

[Reaction]
* D-mannitol + NADP+ = D-fructose + NADPH + H+

[Reactions in KEGG]
* Mannitol + NADP+ <=> D-Fructose + NADPH + H+ (R00870)

[Substrates]
* D-mannitol; NADP+

[Products]
* D-fructose; NADPH; H+

[Pathways]
* Fructose and mannose metabolism (map00051)
* Metabolic pathways (map01100)

Name of this enzyme: mannitol 2-dehydrogenase (NADP+)
EC 1.1.1.138
Class: Oxidoreductases > Acting on the CH-OH group of donors > With NAD+ or NADP+ as acceptor
Systematic name: D-mannitol:NADP+ 2-oxidoreductase
Also called: mannitol 2-dehydrogenase (NADP+)

[Orthologs]
* mannitol 2-dehydrogenase (NADP+) (LXR1, K28607)

[History]
* EC 1.1.1.138 created 1972

[References]
* EDMUNDOWICZ JM and WRISTON JC Jr. MANNITOL DEHYDROGENASE FROM AGARICUS CAMPESTRIS. J Biol Chem 238:3539-41 (1963) PMID:14109183
* STROBEL GA and KOSUGE T. POLYOL METABOLISM IN DIPLODIA VITICOLA DESM. Arch Biochem Biophys 109:622-6 (1965) PMID:14320506
